Relations of Homo sapiens SERPINB3 in Comparative Toxicogenomics Database, through Pathway Commons
Gene-to-gene relations here were derived automatically, often by joining two papers through a shared chemical. They need not mean that one gene acts on the other.

SERPINB3 has its expression controlled by TGFB1 [PMID 30165855].
SERPINB3 has its state changed by ABCB1 [PMID 23896426, 25728017]; ALAD [PMID 16341691, 19515364, 20510440, 23896426, 30025905, 30081045]; ALDH2 [PMID 23896426, 28212632]; BACH1 [PMID 23896426, 36096218]; GCLM [PMID 23896426, 25728017]; GSTT1 [PMID 23896426, 25728017]; HECTD4 [PMID 23896426, 28212632]; MT2A [PMID 22005883, 23896426]; MYL2 [PMID 23896426, 28212632]; SLC11A2 [PMID 23896426, 25483413]; SLC4A7 [PMID 17687451, 23896426]; STIM1 [PMID 23896426, 24953315]; TRPC1 [PMID 23896426, 24953315]; VDR [PMID 19515364, 20692022, 23433214, 23896426].
SERPINB3 is affected by 17beta-estradiol [PMID 30165855]; 2,3,7,8-tetrachlorodibenzodioxine [PMID 21296121]; Arsenic [PMID 32525701]; all-trans-retinoic acid [PMID 16249480]; benzo[a]pyrene [PMID 27901495]; cadmium atom [PMID 35301059]; cadmium dichloride [PMID 18560533]; calcitriol [PMID 12040012, 16002434]; cinnamaldehyde [PMID 30806763]; cyclosporin A [PMID 33631201]; deguelin [PMID 26884827]; ethanol [PMID 29432896]; eugenol [PMID 30806763]; farnesol [PMID 30806763]; geraniol [PMID 30806763]; ketoconazole [PMID 12040012]; lead(0); levonorgestrel [PMID 19074003]; methylarsonous acid [PMID 23876855]; methylisothiazolinone [PMID 30806763]; nickel atom [PMID 24768652, 25583101]; nickel sulfate [PMID 18651567]; propanal [PMID 26079696]; quercetin [PMID 15309432]; resorcinol [PMID 30806763].
SERPINB3 is affected by silicon dioxide [PMID 25895662]; silver molecular entity [PMID 29703973]; sodium arsenite [PMID 23876855, 28595984, 29301061, 34032870]; sodium dodecyl sulfate [PMID 20332019, 30806763]; testosterone undecanoate [PMID 19074003]; valproic acid [PMID 24935251]; zoledronic acid [PMID 24714768].